Pathway figure: Molecular mechanisms of peripheral sensitization in cancer pain
Paper: Cancer pain: molecular mechanisms and management. Wan-Li Wang, et al. Mol Biomed. 2025 Dec;6(NA). PMC12205135, F3
Text mining of the figure suggests these Homo sapiens genes: BDKRB1, BDKRB2, CCL2, TRPV1

Caption: Molecular mechanisms of peripheral sensitization in cancer pain. The tumor microenvironment constitutes a dynamic cellular ecosystem that secretes multiple algogenic mediators that collectively induce peripheral sensitization of tumor-innervating sensory neurons. Pro-nociceptive factors including CCL2, PGE2, GM-CSF, IL-6, TNF-α and IL-1β bind to their cognate receptors, triggering downstream phosphorylation events that lower neuronal activation thresholds. This results in enhanced signal transduction through downstream pathways. Concurrently, Nav1.7 undergoes phosphorylation-induced activation while Kv7 experiences functional downregulation. These changes synergize with TRPV1 sensitization and Ca2⁺3.2 activation to generate ectopic action potentials. The resultant neuronal hyperexcitability manifests clinically as spontaneous pain and mechanical hyperalgesia
